Ethanolamine degradation in Salmonella arizonae (strain ATCC BAA-731 / CDC346-86 / RSK2980)

Class: Amine and polyamine degradation

Member: Ethanolamine ammonia-lyase small subunit, gene eutC (SARI_00427), UniProt A9MIC6, EC 4.3.1.7
  ethanolamine = acetaldehyde + NH4(+) [RHEA:15313]
  Cofactors: adenosylcob(III)alamin
  Location: Bacterial microcompartment
  Evidence for the pathway: by sequence model
